References for The Urea Transporter (UT) Family (TC 1.A.28)
===========================================================

Bagnasco, S.M. (2006). The erythrocyte urea transporter UT-B. J. Membr. Biol. 212: 133-138.
Bosse, J.T., H.D. Gilmour, and J.I. MacInnes. (2001). Novel genes affecting urease activity in Actinobacillus pleuropneumoniae. J. Bacteriol. 183: 1242-1247.
Chen, G., O. Fröhlich, Y. Yang, J.D. Klein, and J.M. Sands. (2006). Loss of N-linked glycosylation reduces urea transporter UT-A1 response to vasopressin. J. Biol. Chem. 281: 27436-27442.
Chen, G., X. Li, X. Pan, L. Guo, W. Wei, X. Sun, H. Wei, X. Qin, K. Zhang, W. Zhang, L. Wei, P. Sun, and X. Yang. (2025). Identification and Validation of Urea Transporter B Inhibitor from L. Seeds In Vitro and In Silico. Molecules 30:.
Couriaud, C., C. Leroy, M. Simon, C. Silberstein, P. Bailly, P. Ripoche, and G. Rousselet. (1999). Molecular and functional characterization of an amphibian urea transporter. Biochim. Biophys. Acta 1421: 347-352.
Couriaud, C., P. Ripoche, and G. Rousselet. (1998). Cloning and functional characterization of a rat urea transporter-expression in the brain. Biochim. Biophys. Acta 1309: 197-199.
Esteva-Font, C., M.O. Anderson, and A.S. Verkman. (2015). Urea transporter proteins as targets for small-molecule diuretics. Nat Rev Nephrol 11: 113-123.
Feng, D., M. Xiao, and P. Yang. (2023). A Sensitive Electrochemiluminescence Urea Sensor for Dynamic Monitoring of Urea Transport in Living Cells. Anal Chem 95: 766-773.
Ferrada, E. and G. Superti-Furga. (2022). A structure and evolutionary-based classification of solute carriers. iScience 25: 105096.
Huang, S.M., Z.Z. Huang, L. Liu, M.Y. Xiong, C. Zhang, B.Y. Cai, M.W. Wang, K. Cai, Y.L. Jia, J.L. Wang, M.H. Zhang, Y.H. Xie, M. Li, H. Zhang, C.H. Weng, X. Wen, Z. Li, Y. Sun, F. Yi, Z. Yang, P. Xiao, F. Yang, X. Yu, L. Tie, B.X. Yang, and J.P. Sun. (2024). Structural insights into the mechanisms of urea permeation and distinct inhibition modes of urea transporters. Nat Commun 15: 10226.
Jiang, T., Y. Li, A.T. Layton, W. Wang, Y. Sun, M. Li, H. Zhou, and B. Yang. (2016). Generation and phenotypic analysis of mice lacking all urea transporters. Kidney Int. [Epub: Ahead of Print]
Levin EJ., Quick M. and Zhou M. (2009). Crystal structure of a bacterial homologue of the kidney urea transporter. Nature. 462(7274):757-61.
Li, J., Y. Sun, R. Yan, X. Wu, H. Zou, and Y. Meng. (2022). Urea transporter B downregulates polyamines levels in melanoma B16 cells via p53 activation. Biochim. Biophys. Acta. Mol. Cell Res 1869: 119236.
Li, M., Y. Zhao, S. Zhang, Y. Xu, S.Y. Wang, B.W. Li, J.H. Ran, R.T. Li, and B.X. Yang. (2019). A thienopyridine, CB-20, exerts diuretic activity by inhibiting urea transporters. Acta Pharmacol Sin. [Epub: Ahead of Print]
Li, Y.J. and B.X. Yang. (2018). [Renal physiology of urea transporters]. Sheng Li Xue Bao 70: 649-656.
Liu, L., Y. Sun, Y. Zhao, Q. Wang, H. Guo, R. Guo, Y. Liu, S. Fu, L. Zhang, Y. Li, and Y. Meng. (2018). Urea transport B gene induces melanoma B16 cell death via activation of p53 and mitochondrial apoptosis. Cancer Sci. [Epub: Ahead of Print]
Lucien, N. F. Sidoux-Walter, N. Roudier, P. Ripoche, M. Huet, M.-M. Trinh-Trang-Tan, J.-P. Cartron, and P. Bailly. (2002). Antigenic and functional properties of the human red blood cell urea transporter hUT-B1. J. Biol. Chem. 277: 34101-34108.
Lucien, N., F. Sidoux-Walter, B. Olives, J. Moulds, P.-Y. Le Pennec, J.-P. Cartron, and P. Bailly. (1998). Characterization of the gene encoding the human Kidd blood group/urea transporter protein. J. Biol. Chem. 273: 12973-12980.
Minocha, R., K. Studley, and M.H. Saier, Jr. (2003). The urea transporter (UT) family: bioinformatic analyses leading to structural, functional, and evolutionary predictions. Receptors & Channels 9: 345-352.
Mistry, A.C., R. Mallick, O. Fröhlich, J.D. Klein, A. Rehm, G. Chen, and J.M. Sands. (2007). The UT-A1 urea transporter interacts with snapin, a SNARE-associated protein. J. Biol. Chem. 282: 30097-30106.
Olives, B., P. Neau, P. Bailly, M.A. Hediger, G. Rousselet, J.P. Cartron, and P. Ripoche. (1994). Cloning and functional expression of a urea transporter from human bone marrow cells. J. Biol. Chem. 269: 31649-31652.
Ran, J.H., M. Li, W.I. Tou, T.L. Lei, H. Zhou, C.Y. Chen, and B.X. Yang. (2016). Phenylphthalazines as small-molecule inhibitors of urea transporter UT-B and their binding model. Acta Pharmacol Sin. [Epub: Ahead of Print]
Raunser, S., J.C. Mathai, P.D. Abeyrathne, A.J. Rice, M.L. Zeidel, and T. Walz. (2009). Oligomeric structure and functional characterization of the urea transporter from Actinobacillus pleuropneumoniae. J. Mol. Biol. 387: 619-627.
Sands, J.M. (2003). Molecular mechanisms of urea transport. J. Membrane Biol. 191: 149-163.
Schilling, F., S. Ros, D.E. Hu, P. D''Santos, S. McGuire, R. Mair, A.J. Wright, E. Mannion, R.J. Franklin, A.A. Neves, and K.M. Brindle. (2016). MRI measurements of reporter-mediated increases in transmembrane water exchange enable detection of a gene reporter. Nat Biotechnol. [Epub: Ahead of Print]
Shayakul, C., A. Steel, and M.A. Hediger. (1996). Molecular cloning and characterization of the vasopressin-regulated urea transporter of rat kidney collecting ducts. J. Clin. Invest. 98: 2580-2587.
Smith, C.P. and G. Rousselet. (2001). Facilitative urea transporters. J. Membrane Biol. 183: 1-14.
Tan, G. and F. Meier-Abt. (2021). Differential expression of hydroxyurea transporters in normal and polycythemia vera hematopoietic stem and progenitor cell subpopulations. Exp Hematol. [Epub: Ahead of Print]
Yang, B. and A.S. Verkman. (1998). Urea transporter UT3 functions as an efficient water channel. J. Bacteriol. 272: 9369-9372.
Yang, B. and A.S. Verkman. (2002). Analysis of double knockout mice lacking aquaporin-1 and urea transporter UT-B. Evidence for UT-B-facilitated water transport in erythrocytes. J. Biol. Chem. 277: 36782-36786.
Zhang, H.T., Z. Wang, T. Yu, J.P. Sang, X.W. Zou, and X. Zou. (2017). Modeling of flux, binding and substitution of urea molecules in the urea transporter dvUT. J Mol Graph Model. [Epub: Ahead of Print]
Zhao, D., N.D. Sonawane, M.H. Levin, and B. Yang. (2007). Comparative transport efficiencies of urea analogues through urea transporter UT-B. Biochim. Biophys. Acta. 1768: 1815-1821.